Glycolysis in Cytophaga hutchinsonii (strain ATCC 33406 / DSM 1761 / CIP 103989 / NBRC 15051 / NCIMB 9469 / D465)

Class: Carbohydrate degradation

Sub-pathway: D-glyceraldehyde 3-phosphate and glycerone phosphate from D-glucose
Step 3 of 4: ATP-dependent 6-phosphofructokinase, gene pfkA (CHU_2773), UniProt Q11RE2, EC 2.7.1.11
  beta-D-fructose 6-phosphate + ATP = beta-D-fructose 1,6-bisphosphate + ADP + H(+) [RHEA:16109]
  Cofactors: Mg(2+)
  Regulation: Allosterically activated by ADP and other diphosphonucleosides, and allosterically inhibited by phosphoenolpyruvate.
  Location: Cytoplasm
  Evidence for the pathway: by sequence model

Sub-pathway: D-glyceraldehyde 3-phosphate from glycerone phosphate
Step 1 of 1: Triosephosphate isomerase, gene tpiA (CHU_3277), UniProt Q11PZ7, EC 5.3.1.1
  D-glyceraldehyde 3-phosphate = dihydroxyacetone phosphate [RHEA:18585]
  Location: Cytoplasm
  Function: Involved in the gluconeogenesis. Catalyzes stereospecifically the conversion of dihydroxyacetone phosphate (DHAP) to D-glyceraldehyde-3-phosphate (G3P).
  Evidence for the pathway: by sequence model

Sub-pathway: pyruvate from D-glyceraldehyde 3-phosphate
Step 3 of 5: 2,3-bisphosphoglycerate-dependent phosphoglycerate mutase, gene gpmA (CHU_2250), UniProt Q11SV1, EC 5.4.2.11
  (2R)-2-phosphoglycerate = (2R)-3-phosphoglycerate [RHEA:15901]
  Function: Catalyzes the interconversion of 2-phosphoglycerate and 3-phosphoglycerate.
  Evidence for the pathway: by sequence model
Step 4 of 5: Enolase, gene eno (CHU_3133), UniProt Q11QE1, EC 4.2.1.11
  (2R)-2-phosphoglycerate = phosphoenolpyruvate + H2O [RHEA:10164]
  Cofactors: Mg(2+)
  Location: Cytoplasm. Secreted. Cell surface
  Function: Catalyzes the reversible conversion of 2-phosphoglycerate (2-PG) into phosphoenolpyruvate (PEP). It is essential for the degradation of carbohydrates via glycolysis.
  Evidence for the pathway: by sequence model
